P2rx4 (MGI:MGI:1338859)
Organism: Mus musculus
Type: Gene Ontology causal activity model

Annotated activities:
- P2rx4 has extracellularly ATP-gated monoatomic cation channel activity [author statement supported by traceable reference: PMID 9931497]
- P2rx4 acts causally upstream of or within excitatory postsynaptic potential (occurs in CNS neuron (sensu Vertebrata); occurs in hippocampus CA3) [mutant phenotype: PMID 16943557]
- P2rx4 acts causally upstream of or within nitric oxide biosynthetic process [mutant phenotype: PMID 16327800]
- P2rx4 acts causally upstream of or within vasodilation [mutant phenotype: PMID 16327800]
- P2rx4 acts causally upstream of or within calcium ion transport [mutant phenotype: PMID 16327800]
Other statements:
- P2rx4 (located in apical part of cell (part of inner medullary collecting duct)) [direct assay: PMID 17560948]
- P2rx4 (located in apical part of cell (part of outer medullary collecting duct)) [direct assay: PMID 17560948]
- P2rx4 (located in plasma membrane) [sequence similarity: PMID 9931497]